Curated chemical-gene interactions, Comparative Toxicogenomics Database
Organism: Oryzias latipes

The compound results in decreased expression of mRNA:
- MESPBA (PMID 16573733)

Compound: 1,2-dilinolenoyl-3-(4-aminobutyryl)propane-1,2,3-triol (MeSH C057077)
